ATP:1D-myo-inositol-hexakisphosphate phosphotransferase
KEGG reaction R05799

## Equation
ATP + Phytic acid <=> ADP + 1-Diphosinositol pentakisphosphate

## Compounds
ATP (C00002, C10H16N5O13P3)
ADP (C00008, C10H15N5O10P2)
Phytic acid (C01204, C6H18O24P6)
1-Diphosinositol pentakisphosphate (C11174, C6H19O27P7)

## Substrate-product pairs
ATP / ADP (RC00002)
Phytic acid / 1-Diphosinositol pentakisphosphate (RC00002)

## Pathways
Inositol phosphate metabolism (map00562)
Metabolic pathways (map01100)

## Enzymes
diphosphoinositol-pentakisphosphate 1-kinase (EC 2.7.4.24)

## Orthologs
inositol-hexakisphosphate/diphosphoinositol-pentakisphosphate 1-kinase (PPIP5K, VIP, K13024): human PPIP5K2, PPIP5K1; budding yeast VIP1; Arabidopsis AT3G01310, AT5G15070

## Cross-references
RHEA: 12796 37462
